Automatic matches of the figure's words to Homo sapiens gene names (unchecked): IFITM5, BMPR1A, BMPR2, SMAD4, FKBP11, SMAD5, SMAD1, ZDHHC16, RUNX2

Caption: Protein palmitoylation modifications are involved in regulating osteogenic matrix mineralization and differentiation signals. The transmembrane protein, bone-restricted interferon-induced transmembrane protein-like (BRIL), is palmitoylated to preferably bind to FKBP11 to form a complex that promotes osteogenic matrix maturation and mineralization, whereas 2-bromopalmitate (2-BP) inhibits palmitoylation of BRIL. The palmitoylase ZDHHC16 modulates CREB phosphorylation by altering the extent of CREB palmitoylation, thereby participating in the regulation of the cAMP/PKA/CREB/ATF-1 signalling pathway to suppress the expression of target genes. The acyl-protein thioesterases (APT) target and activate bone morphogenetic protein receptor 1A (BMPR1A), which then binds to BMPR2 and the ligand BMP2.4.7 to activate SMAD1/5/8, which binds to SMAD4 and enters the nucleus to activate genes such as runt-related transcription factor 2 (Runx2) and osterix. Diagram created with BioRender.com (Canada)
Paper: The role of palmitoylation modifications in the regulation of bone cell function, bone homeostasis, and osteoporosis. Ximeng Wang, et al. Bone Joint Res. 2025 May;14(5). PMC12061513, F4
Pathway figure: Protein palmitoylation modifications are involved in regulating osteogenic matrix mineralization and differentiation signals
